Relations between molecules in a Homo sapiens pathway from PathBank.
Pathway Commons derived these pairs by rule from the database's reactions. Any PMIDs belong to those reactions, and may not test the pair.

ACAA2 catalyses a step that precedes the step catalysed by ACADL [PMID 1047780, 4721607, 7775433, 7923814, 8241273, 8973539 and 7 more]; ACADM [PMID 1047780, 1730577, 1912723, 2565344, 3035565, 7318031 and 23 more]; ACADSB [PMID 1047780, 2565344, 3035565, 7698750, 7923814, 8276399 and 12 more]; ACADS [PMID 2565344, 3035565, 7649996, 7698750, 7775433, 7923814 and 15 more]; ACADVL [PMID 7649996, 7775433, 7923814, 9469587, 9568246, 9819701 and 8 more]; ACAT1 [PMID 676035, 3709573, 4721607, 7649996, 7775433, 7923814 and 14 more]; ACAT2 [PMID 15733928, 18371312]; CPT1A; CPT2 [PMID 1528846, 1988962, 4721607, 7649996, 7711730, 7775433 and 14 more]; HADHA [PMID 1550553, 4721607, 8241273]; HADHB [PMID 1550553, 3597357, 4062874, 4721607, 7649996, 7775433 and 18 more]; HADH, HSD17B10 [PMID 7567999, 7649996, 7775433, 7846063, 7923814, 7946524 and 13 more].
ACADL catalyses a step that precedes the step catalysed by ACAA2 [PMID 1047780, 4721607, 7775433, 7923814, 8241273, 8973539 and 9 more]; ACADM [PMID 1047780, 1730577, 1912723, 2565344, 3035565, 7318031 and 15 more]; ACADSB [PMID 1047780, 2565344, 3035565, 7698750, 8276399, 8973539 and 9 more]; ACADS [PMID 1047780, 2565344, 3035565, 7698750, 8276399, 8973539 and 10 more]; ACADVL [PMID 1047780, 8973539, 9469587, 9510849, 9819701, 10407780 and 7 more]; ACAT1 [PMID 20167786, 34289383]; ECHS1 [PMID 1047780, 1540149, 1730577, 1912723, 7318031, 7775433 and 13 more]; GCDH [PMID 1047780, 8973539, 9469587, 9819701, 10407780, 11135616 and 1 more]; HADHA [PMID 1540149, 1550553, 13295225]; HADHB [PMID 1047780, 1540149, 1550553, 7775433, 7923814, 8973539 and 10 more].
ACADM catalyses a step that precedes the step catalysed by ACAA2 [PMID 1047780, 2565344, 3035565, 3597357, 4062874, 7649996 and 16 more]; ACADL [PMID 1047780, 8973539, 9469587, 9819701, 10407780, 11135616 and 1 more]; ACADSB [PMID 1047780, 2565344, 3035565, 7698750, 8276399, 8973539 and 10 more]; ACADS [PMID 1047780, 2565344, 3035565, 7698750, 8276399, 8973539 and 9 more]; ACADVL [PMID 1047780, 2565344, 3035565, 8973539, 9469587, 9510849 and 8 more]; ACAT1 [PMID 676035, 2565344, 3035565, 9819701, 20195903, 20490924]; ECHS1 [PMID 1047780, 2565344, 3035565, 3597357, 7558027, 7698750 and 19 more]; GCDH [PMID 1047780, 8973539, 9469587, 9819701, 10407780, 11135616]; HADHA; HADHB [PMID 1047780, 2565344, 3035565, 3597357, 4062874, 7558027 and 25 more].
ACADS catalyses a step that precedes the step catalysed by ACAA2 [PMID 2565344, 3035565, 3597357, 4062874, 7649996, 7775433 and 13 more]; ACADL, GCDH; ACADM [PMID 2565344, 3035565, 7698750, 8276399, 12359132, 12359260 and 3 more]; ACADSB [PMID 2565344, 3035565, 7698750, 8276399, 12359132, 12359260 and 1 more]; ACADVL [PMID 2565344, 3035565, 9510849, 11751554, 20195903, 20490924]; ACAT1 [PMID 676035, 2565344, 3035565, 20195903, 20490924]; ECHS1 [PMID 2565344, 3035565, 3597357, 7558027, 7698750, 8276399 and 9 more].
ACADSB catalyses a step that precedes the step catalysed by ACAA2 [PMID 1047780, 7923814, 8973539, 9469587, 9568246, 9819701 and 5 more]; ACADL [PMID 1047780, 8973539, 9469587, 9819701, 10407780, 11135616 and 1 more]; ACADM [PMID 1047780, 1730577, 1912723, 2565344, 3035565, 7318031 and 14 more]; ACADS [PMID 1047780, 2565344, 3035565, 7698750, 8276399, 8973539 and 9 more]; ACADVL [PMID 1047780, 8973539, 9469587, 9510849, 9819701, 10407780 and 6 more]; ACAT1; ECHS1 [PMID 1047780, 1730577, 1912723, 1988037, 2112956, 2565344 and 21 more]; GCDH [PMID 1047780, 8973539, 9469587, 9819701, 10407780, 11135616].
ACADVL catalyses a step that precedes the step catalysed by ACADL, ACADSB; ACADM [PMID 1730577, 2565344, 20195903, 20490924]; ACADS [PMID 2565344, 20195903, 20490924]; ECHS1 [PMID 1730577, 20195903, 20490924]; HADHA [PMID 1540149, 1550553, 13295225]; HADHB [PMID 1540149, 1550553, 7649996, 7775433, 7923814, 9469587 and 11 more].
ACAT1 catalyses a step that precedes the step catalysed by ACAA2 [PMID 676035, 3597357, 3709573, 4062874, 4721607, 7649996 and 17 more]; ACADSB [PMID 676035, 2565344, 3035565, 7698750, 8276399, 12359132 and 2 more]; ACAT2 [PMID 5725512, 15733928, 17371050]; ACSL1 [PMID 676035, 8584017, 9784915, 10479480, 10548543, 10675551 and 2 more]; CPT2 [PMID 676035, 1528846, 1988962, 7711730, 11274214, 17371050 and 2 more]; HADHA [PMID 1550553, 20167786, 34289383]; HADHB [PMID 676035, 1550553, 3597357, 4062874, 7639525, 7649996 and 19 more]; HADH [PMID 676035, 17143551, 17143552, 20195903, 20490924]; HSD17B10 [PMID 676035, 12872843, 17143551, 17143552].
ACAT2 catalyses a step that precedes the step catalysed by ACAA2 [PMID 15733928, 18371312]; ACADSB, HADHA; ACAT1 [PMID 5725512, 15733928, 17371050]; ACSL1 [PMID 1531127, 7911016, 8584017, 9380443, 9784915, 10479480 and 10 more]; CPT2 [PMID 44, 1528846, 3955080, 7551818, 7977144, 8214594 and 30 more]; HADHB [PMID 7639525, 15733928].
ACSL1 catalyses a step that precedes the step catalysed by CPT1A [PMID 44, 1531127, 1988962, 3955080, 7551818, 7977144 and 41 more]; CPT2 [PMID 44, 1528846, 1531127, 1988962, 3955080, 7551818 and 38 more].
CPT1A catalyses a step that precedes the step catalysed by ACAA2 [PMID 18371312, 29425493]; ACADL, ACADM, ACADVL, HADHA; ACSL1 [PMID 44, 1531127, 1988962, 3955080, 7551818, 7977144 and 43 more]; CPT2 [PMID 1528846, 9691089, 29425493]; HADHB [PMID 7639525, 29425493].
CPT2 catalyses a step that precedes the step catalysed by ACAA2 [PMID 1528846, 7649996, 7775433, 7923814, 9469587, 9568246 and 10 more]; ACADL [PMID 8973539, 10407780, 11356167]; ACADM [PMID 1528846, 1988962, 2565344, 3035565, 9819701, 11274214 and 2 more]; ACADVL [PMID 1528846, 1540149, 1988962, 7711730, 9510849, 11274214 and 5 more]; ACAT1 [PMID 676035, 1528846, 5725512, 17371050]; ACAT2 [PMID 44, 1528846, 1988962, 3955080, 7551818, 7977144 and 32 more]; ACSL1 [PMID 44, 1528846, 1531127, 1988962, 3955080, 7551818 and 38 more]; CPT1A [PMID 1528846, 9691089]; HADHA; HADHB [PMID 1528846, 1988962, 7639525, 7649996, 7775433, 7923814 and 12 more].
ECHS1 catalyses a step that precedes the step catalysed by ACADL [PMID 1047780, 7775433, 7923814, 8973539, 9469587, 9568246 and 5 more]; ACADM [PMID 1047780, 2565344, 3035565, 7698750, 7923814, 8188708 and 15 more]; ACADSB [PMID 1047780, 2565344, 3035565, 7698750, 7923814, 8276399 and 12 more]; ACADS [PMID 2565344, 3035565, 7698750, 8188708, 8276399, 11580916 and 5 more]; HADHA [PMID 1121275]; HADHB [PMID 3597357, 4062874, 7558027, 7649996, 7775433, 7846063 and 20 more]; HADH [PMID 1121275, 2817332, 4452359, 6137188, 7558027, 7567999 and 27 more]; HSD17B10 [PMID 1121275, 4452359, 6137188, 7558027, 7567999, 7649996 and 26 more].
GCDH catalyses a step that precedes the step catalysed by ACADL, ACADM, ACADS, ACADSB; ECHS1 [PMID 7558027, 9073515, 11705404].
HADH catalyses a step that precedes the step catalysed by ACAA2 [PMID 2817332, 3597357, 4062874, 7567999, 7649996, 7775433 and 21 more]; ACAT1 [PMID 676035, 3709573, 8687463, 10231530, 17143551, 17143552 and 2 more]; ACAT2; ECHS1 [PMID 1730577, 1912723, 4452359, 6137188, 7318031, 7558027 and 27 more]; HADHA [PMID 1550553, 8687463]; HADHB [PMID 1550553, 2817332, 3597357, 4062874, 7558027, 7567999 and 27 more]; HSD17B10 [PMID 4452359, 6137188, 7567999, 7834997, 8962082, 11750882].
HADHA catalyses a step that precedes the step catalysed by ACAA2 [PMID 1550553, 4721607, 8241273, 18371312]; ACADL [PMID 1540149, 1550553, 13295225, 19737925]; ACADM, ACADS [PMID 1550553, 3597357, 13295225]; ACADSB, ACADVL, ACAT2, CPT1A, ECHS1; ACAT1 [PMID 1550553, 3709573, 17371050, 19737925, 20167786, 34289383]; CPT2 [PMID 7711730, 19737925]; HADH [PMID 2817332, 10231530]; HSD17B10 [PMID 9553139].
HADHB catalyses a step that precedes the step catalysed by ACAA2 [PMID 1550553, 3597357, 4062874, 4721607, 7649996, 7775433 and 17 more]; ACADL [PMID 1047780, 1540149, 1550553, 7775433, 7923814, 8973539 and 9 more]; ACADM [PMID 1047780, 1550553, 1730577, 2565344, 3035565, 3597357 and 23 more]; ACADSB [PMID 1047780, 2565344, 3035565, 7698750, 7923814, 8276399 and 10 more]; ACADS [PMID 1550553, 2565344, 3035565, 3597357, 7649996, 7698750 and 18 more]; ACADVL [PMID 9510849, 11427448, 20195903, 20490924, 21281499]; ACAT1 [PMID 676035, 1550553, 3709573, 7649996, 7775433, 7923814 and 17 more]; ACAT2 [PMID 15733928]; CPT1A; CPT2 [PMID 1528846, 1988962, 7649996, 7711730, 7775433, 7923814 and 11 more]; ECHS1 [PMID 1730577, 3597357, 4062874, 7558027, 7649996, 7775433 and 20 more]; HADH [PMID 7558027, 7567999, 7649996, 7775433, 7846063, 7923814 and 20 more]; HSD17B10 [PMID 7558027, 7567999, 7649996, 7775433, 7846063, 7923814 and 19 more].
HSD17B10 catalyses a step that precedes the step catalysed by ACAA2 [PMID 7567999, 7649996, 7775433, 7846063, 7923814, 7946524 and 15 more]; ACAT1 [PMID 676035, 5725512, 12696021, 12872843, 15342248, 17143551 and 2 more]; ACAT2 [PMID 12696021]; ECHS1 [PMID 4452359, 6137188, 7558027, 7567999, 7649996, 7775433 and 23 more]; HADHA; HADHB [PMID 7558027, 7567999, 7649996, 7775433, 7846063, 7923814 and 20 more]; HADH [PMID 4452359, 6137188, 7567999, 7834997, 8962082, 11750882].
Each of trans-dec-2-enoyl-CoA, trans-oct-2-enoyl-CoA is consumed under control of ECHS1 [PMID 13295248]; HADHA, HADHB.
Coenzyme A is consumed under control of ACAA2, ACAT1, ACAT2, ACSL1, CPT1A, CPT2, HADHA, HADHB.
acetoacetyl-CoA is consumed under control of ACAT1, ACAT2, HADHA, HADHB.
acetyl-CoA is consumed under control of ACAA2, ACAT1, ACAT2, HADHA, HADHB.
Each of water, (R)-3-hydroxybutanoyl-CoA is consumed under control of ECHS1, HADHA, HADHB.
Each of hydron, NAD(+), NADH is consumed under control of HADH, HADHA, HADHB, HSD17B10.
crotonoyl-CoA is consumed under control of ACADL, ACADM, ACADS, ACADSB, ECHS1.
3-oxopalmitoyl-CoA is consumed under control of ACAA2, HADH; HADHA, HADHB [PMID 1550553].
lauroyl-CoA is consumed under control of ACAA2, ACADL, ACADM, HADHA, HADHB.
glutaryl-CoA is consumed under control of GCDH.
palmitoyl-CoA is consumed under control of ACADL, ACADM, ACADVL, CPT1A, CPT2.
myristoyl-CoA is consumed under control of ACAA2, HADHA, HADHB; ACADL [PMID 1540149, 13295225].
octanoyl-CoA is consumed under control of ACAA2, ACADL, HADHA, HADHB.
hexadecanoic acid is consumed under control of ACSL1 [PMID 1531127, 10548543, 17379924, 17681178].
(R)-carnitine is consumed under control of CPT1A [PMID 44, 1988962, 3955080, 7551818, 7977144, 8214594 and 30 more]; CPT2 [PMID 44, 1528846, 1988962, 3955080, 7551818, 7977144 and 31 more].
O-palmitoyl-L-carnitine is consumed under control of CPT1A; CPT2 [PMID 1528846, 1988962, 7711730].
Each of (S)-3-hydroxypalmitoyl-CoA, (S)-3-hydroxytetradecanoyl-CoA is consumed under control of ECHS1, HADH; HADHA, HADHB [PMID 1550553].
hexanoyl-CoA is consumed under control of ACAA2, ACADL, ACADM, ACADS, ACADSB, HADHA, HADHB.
3-oxohexanoyl-CoA is consumed under control of HADHA, HADHB [PMID 1550553]; HADH, HSD17B10.
(S)-3-hydroxylauroyl-CoA is consumed under control of ECHS1, HADHA, HADHB; HADH [PMID 8687463].
Each of trans-tetradec-2-enoyl-CoA, (E)-hexadec-2-enoyl-CoA(4-) is consumed under control of ECHS1; HADHA, HADHB [PMID 1550553].
Each of 3-oxolauroyl-CoA, 3-oxotetradecanoyl-CoA is consumed under control of HADHA, HADHB [PMID 1550553]; HADH.
Each of 3-oxooctanoyl-CoA, 3-oxodecanoyl-CoA is consumed under control of ACAA2, HADH, HSD17B10; HADHA, HADHB [PMID 1550553].
Each of (S)-3-hydroxyhexanoyl-CoA, (S)-3-hydroxydecanoyl-CoA, (S)-3-hydroxyoctanoyl-CoA is consumed under control of ECHS1, HADHA, HADHB, HSD17B10; HADH [PMID 8687463].
decanoyl-CoA is consumed under control of ACAA2, HADHA, HADHB; ACADM [PMID 3597357, 13295225].
trans-hex-2-enoyl-CoA is consumed under control of ECHS1 [PMID 20195903, 20490924].
butyryl-CoA(4-) is consumed under control of ACAA2 [PMID 20195903, 20490924]; ACADL, ACAT1; ACADM, ACADSB [PMID 2565344]; ACADS [PMID 2565344, 3597357, 13295225, 20195903, 20490924].
trans-dec-2-enoyl-CoA is used to produce (S)-3-hydroxydecanoyl-CoA [PMID 13295248].
Coenzyme A is used to produce (R)-carnitine, acetyl-CoA, adenosine 5'-monophosphate, hexanoyl-CoA, myristoyl-CoA, octanoyl-CoA, palmitoyl-CoA.
acetoacetyl-CoA is used to produce (R)-3-hydroxybutanoyl-CoA, acetyl-CoA.
acetyl-CoA is used to produce 3-oxodecanoyl-CoA, 3-oxohexanoyl-CoA, 3-oxolauroyl-CoA, 3-oxooctanoyl-CoA, 3-oxopalmitoyl-CoA, 3-oxotetradecanoyl-CoA, Coenzyme A, acetoacetyl-CoA.
water is used to produce (R)-3-hydroxybutanoyl-CoA, (S)-3-hydroxydecanoyl-CoA, (S)-3-hydroxyhexanoyl-CoA, (S)-3-hydroxyoctanoyl-CoA, (S)-3-hydroxypalmitoyl-CoA, (S)-3-hydroxytetradecanoyl-CoA.
Each of hydron, NADH is used to produce (S)-3-hydroxydecanoyl-CoA, (S)-3-hydroxyhexanoyl-CoA, (S)-3-hydroxylauroyl-CoA, (S)-3-hydroxyoctanoyl-CoA, (S)-3-hydroxypalmitoyl-CoA, (S)-3-hydroxytetradecanoyl-CoA, NAD(+).
(R)-3-hydroxybutanoyl-CoA is used to produce acetoacetyl-CoA, crotonoyl-CoA, water.
crotonoyl-CoA is used to produce (R)-3-hydroxybutanoyl-CoA, butyryl-CoA(4-).
3-oxopalmitoyl-CoA is used to produce (S)-3-hydroxypalmitoyl-CoA, NAD(+), acetyl-CoA; myristoyl-CoA [PMID 1550553].
lauroyl-CoA is used to produce 3-oxotetradecanoyl-CoA, Coenzyme A, trans-tetradec-2-enoyl-CoA.
glutaryl-CoA is used to produce crotonoyl-CoA.
palmitoyl-CoA is used to produce (E)-hexadec-2-enoyl-CoA(4-), Coenzyme A, O-palmitoyl-L-carnitine.
myristoyl-CoA is used to produce 3-oxopalmitoyl-CoA, Coenzyme A; trans-tetradec-2-enoyl-CoA [PMID 1540149, 13295225].
octanoyl-CoA is used to produce 3-oxodecanoyl-CoA, Coenzyme A; trans-oct-2-enoyl-CoA [PMID 3597357, 13295225].
hexadecanoic acid is used to produce palmitoyl-CoA; adenosine 5'-monophosphate [PMID 1531127, 8584017].
NAD(+) is used to produce 3-oxodecanoyl-CoA, 3-oxohexanoyl-CoA, 3-oxolauroyl-CoA, 3-oxooctanoyl-CoA, 3-oxopalmitoyl-CoA, 3-oxotetradecanoyl-CoA, NADH, hydron.
(R)-carnitine is used to produce Coenzyme A; O-palmitoyl-L-carnitine [PMID 1735445, 1988962, 2355017, 6361812, 7892212].
O-palmitoyl-L-carnitine is used to produce palmitoyl-CoA; (R)-carnitine [PMID 1528846, 1735445, 1988962, 2355017, 6361812, 7892212].
(S)-3-hydroxypalmitoyl-CoA is used to produce (E)-hexadec-2-enoyl-CoA(4-), NADH, hydron, water; 3-oxopalmitoyl-CoA [PMID 1550553].
(S)-3-hydroxytetradecanoyl-CoA is used to produce NADH, hydron, trans-tetradec-2-enoyl-CoA, water; 3-oxotetradecanoyl-CoA [PMID 1550553, 1651711, 7150615, 8188243, 8687463, 9553139 and 2 more].
trans-oct-2-enoyl-CoA is used to produce (S)-3-hydroxyoctanoyl-CoA [PMID 8012501, 8188243, 13295248].
hexanoyl-CoA is used to produce 3-oxooctanoyl-CoA, Coenzyme A; trans-hex-2-enoyl-CoA [PMID 1774065, 3597357, 6240978, 7876265, 12654921, 17603022].
3-oxohexanoyl-CoA is used to produce (S)-3-hydroxyhexanoyl-CoA, NAD(+).
(S)-3-hydroxylauroyl-CoA is used to produce NADH, hydron, trans-tetradec-2-enoyl-CoA; 3-oxolauroyl-CoA [PMID 1550553, 1651711, 7150615, 8188243, 8687463, 9553139 and 2 more].
trans-tetradec-2-enoyl-CoA is used to produce (S)-3-hydroxytetradecanoyl-CoA [PMID 1550553].
3-oxolauroyl-CoA is used to produce NAD(+); (S)-3-hydroxylauroyl-CoA [PMID 1550553, 1651711, 7150615, 8188243, 8687463, 9553139 and 2 more].
3-oxooctanoyl-CoA is used to produce (S)-3-hydroxyoctanoyl-CoA, NAD(+), acetyl-CoA; hexanoyl-CoA [PMID 1121274, 1679347, 3194209, 6378901, 8241273].
(S)-3-hydroxyhexanoyl-CoA is used to produce NADH, hydron, trans-hex-2-enoyl-CoA, water; 3-oxohexanoyl-CoA [PMID 1550553, 1651711, 7150615, 8188243, 8687463, 9553139 and 2 more].
(S)-3-hydroxydecanoyl-CoA is used to produce NADH, hydron, trans-dec-2-enoyl-CoA, water; 3-oxodecanoyl-CoA [PMID 1550553, 1651711, 7150615, 8188243, 8687463, 9553139 and 2 more].
decanoyl-CoA is used to produce trans-dec-2-enoyl-CoA [PMID 3597357, 13295225]; 3-oxolauroyl-CoA, Coenzyme A.
3-oxodecanoyl-CoA is used to produce NAD(+), acetyl-CoA; octanoyl-CoA [PMID 1550553]; (S)-3-hydroxydecanoyl-CoA [PMID 1550553, 1651711, 7150615, 8188243, 8687463, 9553139 and 2 more].
(S)-3-hydroxyoctanoyl-CoA is used to produce NADH, hydron, trans-oct-2-enoyl-CoA, water; 3-oxooctanoyl-CoA [PMID 1550553, 1651711, 7150615, 8188243, 8687463, 9553139 and 2 more].
trans-hex-2-enoyl-CoA is used to produce (S)-3-hydroxyhexanoyl-CoA [PMID 8012501, 8188243].
3-oxotetradecanoyl-CoA is used to produce (S)-3-hydroxytetradecanoyl-CoA, NAD(+).
butyryl-CoA(4-) is used to produce 3-oxohexanoyl-CoA, Coenzyme A, crotonoyl-CoA.
(E)-hexadec-2-enoyl-CoA(4-) is used to produce (S)-3-hydroxypalmitoyl-CoA [PMID 1550553, 8012501, 8188243].
ACAA2 controls production of 3-oxodecanoyl-CoA, 3-oxohexanoyl-CoA, 3-oxolauroyl-CoA, 3-oxooctanoyl-CoA, 3-oxopalmitoyl-CoA, 3-oxotetradecanoyl-CoA, Coenzyme A, acetyl-CoA, hexanoyl-CoA, myristoyl-CoA, octanoyl-CoA.
ACADL controls production of (E)-hexadec-2-enoyl-CoA(4-), butyryl-CoA(4-), crotonoyl-CoA, trans-hex-2-enoyl-CoA, trans-oct-2-enoyl-CoA; trans-tetradec-2-enoyl-CoA [PMID 1540149, 13295225].
ACADM controls production of trans-dec-2-enoyl-CoA [PMID 3597357, 13295225]; (E)-hexadec-2-enoyl-CoA(4-), crotonoyl-CoA, trans-hex-2-enoyl-CoA, trans-tetradec-2-enoyl-CoA; butyryl-CoA(4-) [PMID 20195903, 20490924].
Each of ACADS, ACADSB controls production of butyryl-CoA(4-), crotonoyl-CoA, trans-hex-2-enoyl-CoA.
ACADVL controls production of (E)-hexadec-2-enoyl-CoA(4-) [PMID 1540149, 13295225].
ACAT1 controls production of 3-oxohexanoyl-CoA, Coenzyme A, acetoacetyl-CoA, acetyl-CoA.
ACAT2 controls production of Coenzyme A, acetoacetyl-CoA, acetyl-CoA.
ACSL1 controls production of palmitoyl-CoA; adenosine 5'-monophosphate [PMID 1531127, 9784915, 10479480, 10675551, 11060359, 11356164 and 2 more].
CPT1A controls production of Coenzyme A, palmitoyl-CoA; (R)-carnitine [PMID 44, 3955080, 7551818, 7977144, 8214594, 8491807 and 29 more]; O-palmitoyl-L-carnitine [PMID 1988962, 9344464, 9691089, 11356169, 11790793, 14517221 and 2 more].
CPT2 controls production of Coenzyme A, palmitoyl-CoA; (R)-carnitine [PMID 44, 1528846, 1988962, 3955080, 7551818, 7977144 and 31 more]; O-palmitoyl-L-carnitine [PMID 1528846, 1988962].
ECHS1 controls production of (E)-hexadec-2-enoyl-CoA(4-), (R)-3-hydroxybutanoyl-CoA, (S)-3-hydroxypalmitoyl-CoA, (S)-3-hydroxytetradecanoyl-CoA, crotonoyl-CoA, trans-dec-2-enoyl-CoA, trans-hex-2-enoyl-CoA, trans-oct-2-enoyl-CoA, trans-tetradec-2-enoyl-CoA, water; (S)-3-hydroxyhexanoyl-CoA, (S)-3-hydroxyoctanoyl-CoA [PMID 13295248]; (S)-3-hydroxydecanoyl-CoA [PMID 1730577, 1912723, 7318031, 13295248].
GCDH controls production of crotonoyl-CoA.
HADH controls production of (S)-3-hydroxydecanoyl-CoA, (S)-3-hydroxyhexanoyl-CoA, (S)-3-hydroxylauroyl-CoA, (S)-3-hydroxyoctanoyl-CoA, (S)-3-hydroxypalmitoyl-CoA, (S)-3-hydroxytetradecanoyl-CoA, 3-oxopalmitoyl-CoA, 3-oxotetradecanoyl-CoA, NAD(+), NADH, hydron; 3-oxodecanoyl-CoA, 3-oxohexanoyl-CoA, 3-oxolauroyl-CoA, 3-oxooctanoyl-CoA [PMID 8687463].
Each of HADHA, HADHB controls production of (E)-hexadec-2-enoyl-CoA(4-), (R)-3-hydroxybutanoyl-CoA, (S)-3-hydroxydecanoyl-CoA, (S)-3-hydroxyhexanoyl-CoA, (S)-3-hydroxylauroyl-CoA, (S)-3-hydroxyoctanoyl-CoA, 3-oxodecanoyl-CoA, 3-oxohexanoyl-CoA, 3-oxolauroyl-CoA, 3-oxooctanoyl-CoA, Coenzyme A, NAD(+), NADH, acetoacetyl-CoA, acetyl-CoA, hexanoyl-CoA, hydron, trans-dec-2-enoyl-CoA, trans-oct-2-enoyl-CoA, trans-tetradec-2-enoyl-CoA, water; (S)-3-hydroxypalmitoyl-CoA, (S)-3-hydroxytetradecanoyl-CoA, 3-oxopalmitoyl-CoA, 3-oxotetradecanoyl-CoA, myristoyl-CoA, octanoyl-CoA [PMID 1550553].
HSD17B10 controls production of (S)-3-hydroxydecanoyl-CoA, (S)-3-hydroxyhexanoyl-CoA, (S)-3-hydroxyoctanoyl-CoA, 3-oxodecanoyl-CoA, 3-oxohexanoyl-CoA, 3-oxooctanoyl-CoA, NAD(+), NADH, hydron.
trans-dec-2-enoyl-CoA reacts with water.
Coenzyme A reacts with 3-oxodecanoyl-CoA, 3-oxooctanoyl-CoA, 3-oxopalmitoyl-CoA, O-palmitoyl-L-carnitine, acetoacetyl-CoA, hexadecanoic acid.
acetyl-CoA reacts with butyryl-CoA(4-), decanoyl-CoA, hexanoyl-CoA, lauroyl-CoA, myristoyl-CoA, octanoyl-CoA.
water reacts with (E)-hexadec-2-enoyl-CoA(4-), crotonoyl-CoA, trans-hex-2-enoyl-CoA, trans-oct-2-enoyl-CoA, trans-tetradec-2-enoyl-CoA.
hydron reacts with 3-oxodecanoyl-CoA, 3-oxohexanoyl-CoA, 3-oxolauroyl-CoA, 3-oxooctanoyl-CoA, 3-oxopalmitoyl-CoA, 3-oxotetradecanoyl-CoA, NADH.
3-oxopalmitoyl-CoA reacts with NADH.
palmitoyl-CoA reacts with (R)-carnitine.
NAD(+) reacts with (S)-3-hydroxydecanoyl-CoA, (S)-3-hydroxyhexanoyl-CoA, (S)-3-hydroxylauroyl-CoA, (S)-3-hydroxyoctanoyl-CoA, (S)-3-hydroxypalmitoyl-CoA, (S)-3-hydroxytetradecanoyl-CoA.
NADH reacts with 3-oxodecanoyl-CoA, 3-oxohexanoyl-CoA, 3-oxolauroyl-CoA, 3-oxooctanoyl-CoA, 3-oxotetradecanoyl-CoA.
Each of ACADL, ACADM, ACADS, ACADSB, ACADVL controls transport of the chemical flavoprotein.
Found in complexes with one another: HADHA, HADHB [PMID 8163672, 14681455, 29915090].

Genes (17): ACAA2, ACADL, ACADM, ACADS, ACADSB, ACADVL, ACAT1, ACAT2, ACSL1, CPT1A, CPT2, ECHS1, GCDH, HADH, HADHA, HADHB, HSD17B10
Small molecules (39): (E)-hexadec-2-enoyl-CoA(4-); (R)-3-hydroxybutanoyl-CoA; (R)-carnitine; (S)-3-hydroxydecanoyl-CoA; (S)-3-hydroxyhexanoyl-CoA; (S)-3-hydroxylauroyl-CoA; (S)-3-hydroxyoctanoyl-CoA; (S)-3-hydroxypalmitoyl-CoA; (S)-3-hydroxytetradecanoyl-CoA; 3-oxodecanoyl-CoA; 3-oxohexanoyl-CoA; 3-oxolauroyl-CoA; 3-oxooctanoyl-CoA; 3-oxopalmitoyl-CoA; 3-oxotetradecanoyl-CoA; Coenzyme A; NAD(+); NADH; O-palmitoyl-L-carnitine; acetoacetyl-CoA; acetyl-CoA; adenosine 5'-monophosphate; butyryl-CoA(4-); crotonoyl-CoA; decanoyl-CoA; flavoprotein; glutaryl-CoA; hexadecanoic acid; hexanoyl-CoA; hydron; lauroyl-CoA; myristoyl-CoA; octanoyl-CoA; palmitoyl-CoA; trans-dec-2-enoyl-CoA; trans-hex-2-enoyl-CoA; trans-oct-2-enoyl-CoA; trans-tetradec-2-enoyl-CoA; water

Pathway: Medium Chain Acyl-CoA Dehydrogenase Deficiency (MCAD)